UDP-3-ketoglucose (cpd08989) in ModelSEED biochemistry

formula C15H20N2O17P2, charge -2, mass 562.0; SMILES O=C1[C@@H](O)[C@@H](OP(=O)([O-])OP(=O)([O-])OC[C@H]2O[C@@H](n3ccc(=O)[nH]c3=O)[C@H](O)[C@@H]2O)O[C@H](CO)[C@H]1O; InChIKey VRDZHCNPFRUVRQ-SZNRHJFNSA-L

Synonyms: UDP-3-dehydro-alpha-D-glucose; UDP-3-dehydro-alpha-D-glucose(2-); UDP-3-keto-D-glucose; UDP-3-keto-alpha-D-glucose; UDP-3-oxo-alpha-D-glucose; uridine 5'-[3-(alpha-D-ribo-hexopyranosyl-3-ulose) diphosphate]

KEGG C12210; MetaCyc CPD-10220; ChEBI 71965

Formed in:
- UDP-kanosamine => UDP-3-ketoglucose (rxn04439)
- NAD + UDP-glucose <=> NADH + H+ + UDP-3-ketoglucose (rxn04447)
- NAD + UDP-GLUCOSE <=> NADH + H+ + UDP-3-ketoglucose (rxn25677)
Consumed in:
- L-Glutamine + 2 H+ + UDP-3-ketoglucose <=> L-Glutamate + UDP-kanosamine (rxn25678)
- L-Glutamate + UDP-3-ketoglucose <=> 2-Oxoglutarate + UDP-kanosamine (rxn39733)
- L-Glutamine + UDP-3-ketoglucose <=> 2-Oxoglutaramate + UDP-kanosamine (rxn43236)